Probable lysosomal cobalamin transporter (gene LMBRD1, UniProt Q3SYY9, BMDBP01984)

Organism: Bos taurus
Type: enzyme
General function: Involved in cobalamin binding
Specific function: Probable lysosomal cobalamin transporter. Required to export cobalamin from lysosomes allowing its conversion to cofactors (By similarity).

Associated metabolites
Cobalt; Cobalamin